Top two networks based on ingenuity pathway analysis (IPA) showing interactions between the controls and the case
Predicting Carcinogenic Mechanisms of Non-Genotoxic Carcinogens via Combined Analysis of Global DNA Methylation and In Vitro Cell Transformation. Sung-Hee Hwang, et al. Int J Mol Sci. 2020 Aug;21(15):5387. PMC7432388, F2

Top two networks based on ingenuity pathway analysis (IPA) showing interactions between the controls and the case. (A) Cell-to-cell signaling and interaction (control vs. DEHP). (B) Cancer, cell death and survival (control vs. OA). The lines between the genes represent known interactions (solid lines represent direct interactions; dashed lines represent indirect interactions). Each gene is displayed using shapes that represent the functional class of the gene product as indicated in the legend. The intensity of the red and green colors indicates the degree of up- and downregulation, respectively. A total of 25 networks (p-scores > 18) are provided in .

Automatic matches of the figure's words to Homo sapiens gene names (unchecked): MGA, CACNB1, SHOX2, MSC, RUNX2, PITX2, LHX3, TP53, SNCA, RXFP2
Automatic matches of the figure's words to Mus musculus gene names (unchecked): Mga, Cacnb1, Shox2, Msc, Runx2, Pitx2, Lhx3, Snca, Rxfp2
